Transcription factor: ERF (ETS2 repressor factor)
Organism: Homo sapiens
Source: CollecTRI
Content: signed transcription factor to target gene interactions collected from curated and text-mined resources

Repressed targets (5):
- CDK1 (cyclin dependent kinase 1): ExTRI, GEREDB, NTNU curated; PMID 17525531
- ETS2 (ETS proto-oncogene 2, transcription factor): ExTRI, TRRUST; PMID 7588608
- MYC (MYC proto-oncogene, bHLH transcription factor): ExTRI, GEREDB, NTNU curated; PMID 17525531, 17699159
- PRL (prolactin): ExTRI, GEREDB, TRRUST; PMID 12121979, 9822660
- UTRN (utrophin): ExTRI, TRRUST; PMID 17507653

Targets with no sign in the literature, counted as activated by default (14):
- ACSL5 (acyl-CoA synthetase long chain family member 5): ExTRI; PMID 21645149
- ARAF (A-Raf proto-oncogene, serine/threonine kinase): ExTRI; PMID 15994908
- CELA2A (chymotrypsin like elastase 2A): ExTRI; PMID 15304350
- CRYAA (crystallin alpha A): ExTRI; PMID 10391946
- EGFR (epidermal growth factor receptor): ExTRI; PMID 19132220, 20978205
- ERF (ETS2 repressor factor): NTNU curated; PMID 17525531
- GATA2 (GATA binding protein 2): ExTRI, NTNU curated; PMID 8972903
- GH1 (growth hormone 1): ExTRI; PMID 9822660
- GUCY2C (guanylate cyclase 2C): ExTRI; PMID 18597110
- GUSB (glucuronidase beta): ExTRI; PMID 23111158
- HPS4 (HPS4 biogenesis of lysosomal organelles complex 3 subunit 2): ExTRI; PMID 19261734
- IREB2 (iron responsive element binding protein 2): ExTRI; PMID 19261734
- JUN (Jun proto-oncogene, AP-1 transcription factor subunit): ExTRI; PMID 12533699, 15722512
- TRIM62 (tripartite motif containing 62): ExTRI; PMID 24157210
